Ubiquitin carboxyl-terminal hydrolase 21 (gene USP21, UniProt Q9UK80, HMDBP11567, locus 1q22); also called Deubiquitinating enzyme 21, Ubiquitin thiolesterase 21, Ubiquitin-specific-processing protease 21

Organism: Homo sapiens
Type: enzyme
EC: 3.4.19.12
Location: Nucleus
General function: Involved in ubiquitin thiolesterase activity
Specific function: Deubiquitinates histone H2A, a specific tag for epigenetic transcriptional repression, thereby acting as a coactivator. Deubiquitination of histone H2A releaves the repression of di- and trimethylation of histone H3 at 'Lys-4', resulting in regulation of transcriptional initiation. Regulates gene expression via histone H2A deubiquitination. Also capable of removing NEDD8 from NEDD8 conjugates but has no effect on Sentrin-1 conjugates
Domains: UCH (PF00443)

Associated metabolites
Water

Gene Ontology
Function: ubiquitin thiolesterase activity; thiolester hydrolase activity; hydrolase activity; catalytic activity; hydrolase activity, acting on ester bonds
Process: modification-dependent macromolecule catabolic process; metabolic process; ubiquitin-dependent protein catabolic process; modification-dependent protein catabolic process; cellular macromolecule catabolic process; macromolecule catabolic process; catabolic process

References
PMID 14702039, PMID 15489334, PMID 16710414, PMID 15498874, PMID 10786635, PMID 10799498